MNXR116439: enoyl-[acyl-carrier-protein] reductase (NADH)

Reaction: NADH (MNXM10) + H(+) (MNXM1) + a (2E,7Z)-tetradeca-2,7-dienoyl-[acp] (MNXM744053) = O-(S-7Z-tetradecenoylpantetheine-4'-phosphoryl)-L-serine residue (MNXM11097) + NAD(+) (MNXM8)
Mass and charge balanced.
Compounds:
- NADH (MNXM10; chebi:57945), C21H27N7O14P2, charge -2, SMILES NC(=O)C1=CN([C@@H]2O[C@H](COP(=O)([O-])OP(=O)([O-])OC[C@H]3O[C@@H](N4C=NC5=C4N=CN=C5N)[C@H](O)[C@@H]3O)[C@@H](O)[C@H]2O)C=CC1
- H(+) (MNXM1; mnx:PROTON), H, charge 1, SMILES [H+]
- a (2E,7Z)-tetradeca-2,7-dienoyl-[acp] (MNXM744053; metacycM:Trans-D2-cis-D7-tetradecenoyl-ACPs), C28H47N3O9PS*2, charge -1, SMILES [*]N[C@@H](COP(=O)([O-])OCC(C)(C)[C@@H](O)C(=O)NCCC(=O)NCCSC(=O)/C=C/CCC/C=C\CCCCCC)C([*])=O
- O-(S-7Z-tetradecenoylpantetheine-4'-phosphoryl)-L-serine residue (MNXM11097; chebi:138405), C28H49N3O9PS*2, charge -1, SMILES [*]N[C@@H](COP(=O)([O-])OCC(C)(C)[C@@H](O)C(=O)NCCC(=O)NCCSC(=O)CCCCC/C=C\CCCCCC)C([*])=O
- NAD(+) (MNXM8; chebi:57540), C21H26N7O14P2, charge -1, SMILES NC(=O)C1=CC=C[N+]([C@@H]2O[C@H](COP(=O)([O-])OP(=O)([O-])OC[C@H]3O[C@@H](N4C=NC5=C4N=CN=C5N)[C@H](O)[C@@H]3O)[C@@H](O)[C@H]2O)=C1
EC numbers: 1.3.1.9 (enoyl-[acyl-carrier-protein] reductase (NADH))

The same reaction in each source database:
- MetaCyc RXN-10657: a (7Z)-tetradec-7-enoyl-[acp] + NAD+ <= a (2E,7Z)-tetradeca-2,7-dienoyl-[acp] + NADH + H+
- ModelSEED rxn47308: NAD + Cis-Delta7-tetradecenoyl-ACPs = NADH + Trans-D2-cis-D7-tetradecenoyl-ACPs
